Pathway figure: Schematic view of the two different oxalate assimilation stategies
Paper: Oxalyl-Coenzyme A Reduction to Glyoxylate Is the Preferred Route of Oxalate Assimilation in Methylobacterium extorquens AM1. Kathrin Schneider, et al. J Bacteriol. 2012 Jun;194(12):3144-3155. PMC3370878, F3
Candidate Homo sapiens genes, from OCR of the figure and alias matching: PAEP

Caption: Schematic view of the two different oxalate assimilation stategies. (A) Oxalate assimilation by a variant of the serine cycle, including operation of oxalyl-CoA synthetase and oxalyl-CoA reductase. (B) Oxalate assimilation via C1 units by the serine cycle and EMC pathway, without oxalyl-CoA synthetase and oxalyl-CoA reductase. Precursor metabolites are labeled in red; for abbreviations, see legend.
